EC 1.1.1.198: (+)-borneol dehydrogenase

Reaction catalysed:
- (1R,2S,4R)-borneol + NAD(+) = (1R,4R)-camphor + NADH + H(+)
Comments:
- NADP(+) can also act, more slowly.
- Formerly EC 1.1.1.182.
Class: Oxidoreductases (EC 1.-.-.-) > Acting on the CH-OH group of donors (EC 1.1.-.-) > With NAD(+) or NADP(+) as acceptor (EC 1.1.1.-)
Rhea reactions: (1R,2S,4R)-borneol + NAD(+) = (1R,4R)-camphor + NADH + H(+) (RHEA:17329)

Swiss-Prot proteins (2 in 1 organisms):
- Salvia officinalis (Sage): BDH1 (A0A8F5SIS3), BDH2 (A0A8F5XX49)
